Reactions and enzymes of one metabolic pathway
- heme oxygenase (mycobilin-producing) (EC 1.14.99.57): protoheme + 3 reduced acceptor + 3 O2 = mycobilin a + Fe2+ + 3 acceptor + 3 H2O
   note: natural substrates, generic
   ids: MetaCyc RXN-18346; BRENDA BR52044
- heme oxygenase (mycobilin-producing) (EC 1.14.99.57): protoheme + 3 reduced acceptor + 3 O2 = mycobilin b + Fe2+ + 3 acceptor + 3 H2O
   note: natural substrates, generic
   ids: MetaCyc RXN-18347; BRENDA BR52045
Gene names in square brackets are Swiss-Prot proteins with that EC number.

Pathway: heme degradation VII (MetaCyc pathway; reactions matched in BKMS-react)